Pyridoxine 5'-phosphate biosynthesis in Synechococcus sp. (strain ATCC 27144 / PCC 6301 / SAUG 1402/1) (Anacystis nidulans)

Class: Cofactor biosynthesis

Sub-pathway: pyridoxine 5'-phosphate from D-erythrose 4-phosphate
Step 5 of 5: Pyridoxine 5'-phosphate synthase, gene pdxJ (syc0356_c), UniProt Q3V812, EC 2.6.99.2
  3-amino-2-oxopropyl phosphate + 1-deoxy-D-xylulose 5-phosphate = pyridoxine 5'-phosphate + phosphate + 2 H2O + H(+) [RHEA:15265]
  Location: Cytoplasm
  Function: Catalyzes the complicated ring closure reaction between the two acyclic compounds 1-deoxy-D-xylulose-5-phosphate (DXP) and 3-amino-2-oxopropyl phosphate (1-amino-acetone-3-phosphate or AAP) to form pyridoxine 5'-phosphate (PNP) and inorganic phosphate.
  Evidence for the pathway: by sequence model
